Reaction class: C1y-C1y:*-*:C1x+C6a+O2x-C1x+C6a+O2x
KEGG reaction class RC01080 (atom-type changes at the reaction centre, the different atoms and the matched atoms)

## Substrate-product pairs
Chondroitin / Dermatan

## Reactions
Chondroitin <=> Dermatan (R04104)

## Pathways
Glycosaminoglycan biosynthesis - chondroitin sulfate / dermatan sulfate (rn00532)
Metabolic pathways (rn01100)

## Orthologs
chondroitin-glucuronate 5-epimerase [EC:5.1.3.19] (K01794)
